MNXR132550: leukotriene-A4 hydrolase

Reaction: L-Methionine-p-nitroanilide (MNXM168153) + H2O (WATER) = 4-nitroaniline (MNXM2087) + L-methionine (MNXM738804)
Mass and charge balanced.
Compounds:
- L-Methionine-p-nitroanilide (MNXM168153; sabiorkM:29746), C11H15N3O3S, charge 0, SMILES CSCC[C@H](N)C(=O)NC1=CC=C([N+](=O)[O-])C=C1
- H2O (WATER; mnx:WATER), H2O, charge 0, SMILES [H]O[H]
- 4-nitroaniline (MNXM2087; chebi:17064), C6H6N2O2, charge 0, SMILES NC1=CC=C([N+](=O)[O-])C=C1
- L-methionine (MNXM738804; chebi:57844), C5H11NO2S, charge 0, SMILES CSCC[C@H]([NH3+])C(=O)[O-]
EC numbers: 3.3.2.6 (leukotriene-A4 hydrolase)

The same reaction in each source database:
- SABIO-RK 14023: H2O + L-Methionine-p-nitroanilide = L-Methionine + 4-Nitroaniline
